MNXR119850: reaction in the MetaNetX namespace

Reaction: (7Z,10Z,13Z,16Z,19Z)-docosapentaenoyl-CoA + a glycerolipid = a (7Z,10Z,13Z,16Z,19Z)-docosapentaenoyl-containing glycerolipid + CoA
Not balanced or not checked.
EC numbers: 2.3.1

The same reaction in each source database:
- MetaCyc RXN-16102: (7Z,10Z,13Z,16Z,19Z)-docosapentaenoyl-CoA + a glycerolipid <=> a [glycerolipid](7Z,10Z,13Z,16Z,19Z)-docosapentaenoate + coenzyme A
